Insulin/IGF-1 signalling map
Distinct Signalling Properties of Insulin Receptor Substrate (IRS)-1 and IRS-2 in Mediating Insulin/IGF-1 Action. Atefeh Rabiee, et al. Cell Signal. ;47:1-15. PMC5951756, F4

Insulin/IGF-1 signalling map. Non-phosphorylated proteins, non-regulated phosphoproteins, and regulated phosphoproteins are mapped to the pathway. The complete list of the proteins involved in insulin/IGF-1 pathway can be found in . Proteins known to be involved in insulin/IGF-1 pathway are represented in blue color; IRS-1 and IRS-2 are shown in beige color. Identified phosphosites by MS are shown in light orange, previously reported sites; light green, novel sites. The IGF-1 induced upregulated sites are shown with the surrounding red dash lines and the downregulated sites are marked with dark green dashed-circles. The inhibitory and positive relationship between different nodes of the signalling network is shown by orange and solid black arrows, respectively. The dashed lines point the same proteins located at different cell compartments, and dashed arrows indicate the final functional outputs of the pathway.

Possible Homo sapiens genes, matched automatically to the figure's text: IGF1, IGF1R, INSR, GAB1, FRS2, CAV1, CAP2, CBL, CAV2, CAP1, SHC1, IRS1, CRK, GRB2, SH2B2, PTEN, GAB2, RAPGEF1, EHD1, EHBP1, CDC42, PDK1, EXOC7, IRS4, MTOR, SOS1, AKT2, AKT3, BAD, TSC1, TSC2, GSK3A, GSK3B, RHEB, ACLY, RPS6KB1, EIF4E, EIF4B, FOXO1, FOXO4
